Pathway figure: The Shh signaling pathway
Paper: Analysis of Hedgehog Signaling in Mouse Intraflagellar Transport Mutants. Hyuk W. Ko, et al. Methods Cell Biol. ;93:347-369. PMC2995452, F1
Text mining of the figure suggests these Homo sapiens genes: SHH, PTCH1, PTCH2, GLI1

Caption: The Shh signaling pathway. Hedgehog ligands, such as Sonic hedgehog (Shh), bind to and inhibit the Patched receptor on the cell surface. The binding prevents Patched from antagonizing a second transmembrane protein, Smoothened. Once activated, Smoothened regulates the Gli transcription factors through a mechanism that is poorly understood. Active Smoothened prevents of the generation of the Gli transcriptional repressor forms (GliRep) and promotes the activity of the Gli activator forms (GliAct). The IFT machinery acts in several different ways. For example, kinesin II and the complex B IFT proteins are required for GliAct function and for the formation of GliRep, whereas complex A IFT proteins such as Ift122 are required to restrict GliAct function in the absence of ligands.
